L-methionine biosynthesis via salvage pathway in Leptospira borgpetersenii serovar Hardjo-bovis (strain JB197)

Class: Amino-acid biosynthesis

Sub-pathway: L-methionine from S-methyl-5-thio-alpha-D-ribose 1-phosphate
Step 1 of 6: Methylthioribose-1-phosphate isomerase, gene mtnA (LBJ_2026), UniProt Q04RD6, EC 5.3.1.23
  5-(methylsulfanyl)-alpha-D-ribose 1-phosphate = 5-(methylsulfanyl)-D-ribulose 1-phosphate [RHEA:19989]
  Function: Catalyzes the interconversion of methylthioribose-1-phosphate (MTR-1-P) into methylthioribulose-1-phosphate (MTRu-1-P).
  Evidence for the pathway: by sequence model
Step 2 of 6: Methylthioribulose-1-phosphate dehydratase, gene mtnB (LBJ_4218), UniProt Q04NC3, EC 4.2.1.109
  5-(methylsulfanyl)-D-ribulose 1-phosphate = 5-methylsulfanyl-2,3-dioxopentyl phosphate + H2O [RHEA:15549]
  Cofactors: Zn(2+)
  Function: Catalyzes the dehydration of methylthioribulose-1-phosphate (MTRu-1-P) into 2,3-diketo-5-methylthiopentyl-1-phosphate (DK-MTP-1-P).
  Evidence for the pathway: by sequence model
Step 3 of 6: Enolase-phosphatase E1, gene mtnC (LBJ_2207), UniProt Q04QY0, EC 3.1.3.77
  5-methylsulfanyl-2,3-dioxopentyl phosphate + H2O = 1,2-dihydroxy-5-(methylsulfanyl)pent-1-en-3-one + phosphate [RHEA:21700]
  Cofactors: Mg(2+)
  Function: Bifunctional enzyme that catalyzes the enolization of 2,3-diketo-5-methylthiopentyl-1-phosphate (DK-MTP-1-P) into the intermediate 2-hydroxy-3-keto-5-methylthiopentenyl-1-phosphate (HK-MTPenyl-1-P), which is then dephosphorylated to form the acireductone 1,2-dihydroxy-3-keto-5-methylthiopentene (DHK-MTPene).
  Evidence for the pathway: by sequence model
Step 4 of 6: Enolase-phosphatase E1, gene mtnC (LBJ_2207), UniProt Q04QY0, EC 3.1.3.77
  5-methylsulfanyl-2,3-dioxopentyl phosphate + H2O = 1,2-dihydroxy-5-(methylsulfanyl)pent-1-en-3-one + phosphate [RHEA:21700]
  Cofactors: Mg(2+)
  Function: Bifunctional enzyme that catalyzes the enolization of 2,3-diketo-5-methylthiopentyl-1-phosphate (DK-MTP-1-P) into the intermediate 2-hydroxy-3-keto-5-methylthiopentenyl-1-phosphate (HK-MTPenyl-1-P), which is then dephosphorylated to form the acireductone 1,2-dihydroxy-3-keto-5-methylthiopentene (DHK-MTPene).
  Evidence for the pathway: by sequence model
Step 5 of 6: Acireductone dioxygenase, gene mtnD (LBJ_4219), UniProt Q04NC2, EC 1.13.11.54, 1.13.11.53
  1,2-dihydroxy-5-(methylsulfanyl)pent-1-en-3-one + O2 = 3-(methylsulfanyl)propanoate + CO + formate + 2 H(+) [RHEA:14161]
  1,2-dihydroxy-5-(methylsulfanyl)pent-1-en-3-one + O2 = 4-methylsulfanyl-2-oxobutanoate + formate + 2 H(+) [RHEA:24504]
  Cofactors: Fe(2+), Ni(2+)
  Function: Catalyzes 2 different reactions between oxygen and the acireductone 1,2-dihydroxy-3-keto-5-methylthiopentene (DHK-MTPene) depending upon the metal bound in the active site. Fe-containing acireductone dioxygenase (Fe-ARD) produces formate and 2-keto-4-methylthiobutyrate (KMTB), the alpha-ketoacid precursor of methionine in the methionine recycle pathway. Ni-containing acireductone dioxygenase (Ni-ARD) produces methylthiopropionate, carbon monoxide and formate, and does not lie on the methionine recycle pathway.
  Evidence for the pathway: by sequence model
